MNXR107249: L-kynurenine:glyoxylote aminotransferase (cyclizing)

Reaction: glycine (MNXM29) + 4-(2-aminophenyl)-2,4-dioxobutanoate (MNXM466) = glyoxylate (MNXM69) + L-kynurenine (MNXM733142)
Mass and charge balanced.
Compounds:
- glycine (MNXM29; chebi:57305), C2H5NO2, charge 0, SMILES [NH3+]CC(=O)[O-]
- 4-(2-aminophenyl)-2,4-dioxobutanoate (MNXM466; chebi:58147), C10H8NO4, charge -1, SMILES NC1=C(C(=O)CC(=O)C(=O)[O-])C=CC=C1
- glyoxylate (MNXM69; chebi:36655), C2HO3, charge -1, SMILES O=CC(=O)[O-]
- L-kynurenine (MNXM733142; chebi:57959), C10H12N2O3, charge 0, SMILES NC1=CC=CC=C1C(=O)C[C@H]([NH3+])C(=O)[O-]
EC numbers: 2.6.1.63 (kynurenine--glyoxylate transaminase); 2.6.1.7 (kynurenine--oxoglutarate transaminase)

The same reaction in each source database:
- KEGG R01957 (L-kynurenine:glyoxylote aminotransferase (cyclizing)): L-Kynurenine + Glyoxylate <=> 4-(2-Aminophenyl)-2,4-dioxobutanoate + Glycine
- MetaCyc 2.6.1.63-RXN: L-kynurenine + glyoxylate <=> glycine + 4-(2-aminophenyl)-2,4-dioxobutanoate
- Rhea 19249: L-kynurenine + glyoxylate = 4-(2-aminophenyl)-2,4-dioxobutanoate + glycine
- SABIO-RK 2004: Glyoxylate + L-Kynurenine = Glycine + 4-(2-Aminophenyl)-2,4-dioxobutanoate
- ModelSEED rxn01436 (L-Kynurenine:glyoxylote aminotransferase (cyclizing); R01957): Glyoxalate + L-Kynurenine = Glycine + 4-(2-Aminophenyl)-2,4-dioxobutanoate
- ModelSEED rxn17657 (L-kynurenine:glyoxylate aminotransferase (cyclizing); 2.6.1.63-RXN.c; kynurenine-glyoxylate aminotransferase; kynurenine-glyoxylate transaminase): Glyoxalate + Kynurenine = Glycine + 4-(2-Aminophenyl)-2,4-dioxobutanoate
